Biosynthetic pathways to producing PTs
Pentacyclic Triterpene Profile and Its Biosynthetic Pathway in Cecropia telenitida as a Prospective Dietary Supplement. Gustavo Gutiérrez, et al. Molecules. 2021 Feb;26(4):1064. PMC7922737, F6

Biosynthetic pathways to producing PTs. The underlined names refer to molecules isolated and identified for the first time in this plant. The nine molecule names bolded and italicized mark the nine PTs reported.
